RGL3: pathway-derived functional interactions
Reactome functional interaction network. Organism: Homo sapiens.

RGL3 is acted on by [expression control] SP1, TFAP2A.
RGL3 is functionally linked, without direction, to [same complex, shared input] HRAS.